KLK13: pathway-derived functional interactions
Reactome functional interaction network. Organism: Homo sapiens.

KLK13 is functionally linked, without direction, to [same complex, shared input] SPINK6.